MNXR101867: NADH dehydrogenase, mitochondrial

Reaction: 4 PMF [side 1] + NADH [side 1] + ubiquinone-10 [side 1] + H(+) [side 1] = 4 PMF [side 2] + ubiquinol-10 [side 1] + NAD(+) [side 1]
Mass and charge balanced. Transport between compartments.
Compounds:
- PMF (MNXM01; mnx:PMF), H, charge 1, SMILES [H+]
- NADH (MNXM10; chebi:57945), C21H27N7O14P2, charge -2, SMILES NC(=O)C1=CN([C@@H]2O[C@H](COP(=O)([O-])OP(=O)([O-])OC[C@H]3O[C@@H](N4C=NC5=C4N=CN=C5N)[C@H](O)[C@@H]3O)[C@@H](O)[C@H]2O)C=CC1
- ubiquinone-10 (MNXM1364539; chebi:46245), C59H90O4, charge 0, SMILES COC1=C(OC)C(=O)C(C/C=C(\C)CC/C=C(\C)CC/C=C(\C)CC/C=C(\C)CC/C=C(\C)CC/C=C(\C)CC/C=C(\C)CC/C=C(\C)CC/C=C(\C)CCC=C(C)C)=C(C)C1=O
- H(+) (MNXM1; mnx:PROTON), H, charge 1, SMILES [H+]
- ubiquinol-10 (MNXM1108515; chebi:64183), C59H92O4, charge 0, SMILES COC1=C(O)C(C)=C(C/C=C(\C)CC/C=C(\C)CC/C=C(\C)CC/C=C(\C)CC/C=C(\C)CC/C=C(\C)CC/C=C(\C)CC/C=C(\C)CC/C=C(\C)CCC=C(C)C)C(O)=C1OC
- NAD(+) (MNXM8; chebi:57540), C21H26N7O14P2, charge -1, SMILES NC(=O)C1=CC=C[N+]([C@@H]2O[C@H](COP(=O)([O-])OP(=O)([O-])OC[C@H]3O[C@@H](N4C=NC5=C4N=CN=C5N)[C@H](O)[C@@H]3O)[C@@H](O)[C@H]2O)=C1

The same reaction in each source database:
- BiGG NADH2_u10m (NADH dehydrogenase, mitochondrial): 4 H+ [cytosol] + Nicotinamide adenine dinucleotide [mitochondrion] + Ubiquinol-10 [mitochondrion] = 5 H+ [mitochondrion] + Nicotinamide adenine dinucleotide - reduced [mitochondrion] + Ubiquinone-10 [mitochondrion]
- BiGG NADH2_u10m_cho (NADH dehydrogenase, mitochondrial): Nicotinamide adenine dinucleotide [mitochondrion] + Ubiquinol-10 [mitochondrion] + 4 H+ [im] = 5 H+ [mitochondrion] + Nicotinamide adenine dinucleotide - reduced [mitochondrion] + Ubiquinone-10 [mitochondrion]
- BiGG NADH2_u10mi (NADH2 u10mi): Nicotinamide adenine dinucleotide [mitochondrion] + Ubiquinol-10 [mitochondrion] + 4 H+ [i] = 5 H+ [mitochondrion] + Nicotinamide adenine dinucleotide - reduced [mitochondrion] + Ubiquinone-10 [mitochondrion]
- VMH NADH2_u10m: 5 h [mitochondrion] + Nicotinamide adenine dinucleotide - reduced [mitochondrion] + ubiquinone-10 [mitochondrion] => 4 h [cytosol] + Nicotinamide adenine dinucleotide [mitochondrion] + Ubiquinol-10 [mitochondrion]
- VMH NADH2_u10mi: 5 h [mitochondrion] + Nicotinamide adenine dinucleotide - reduced [mitochondrion] + ubiquinone-10 [mitochondrion] => Nicotinamide adenine dinucleotide [mitochondrion] + Ubiquinol-10 [mitochondrion] + 4 h [i]
